MIR4676 (Homo sapiens): relations recorded in Comparative Toxicogenomics Database

MIR4676 is affected by chromium(6+) [PMID 35101437].